o,p'-DDT
Salmo salar, Comparative Toxicogenomics Database, MeSH C016340

O,p'-DDT binds to protein:
- ESR1 (PMID 11944962)

Interactions in context:
- [4-nonylphenol co-treated with bisphenol A co-treated with Hexachlorocyclohexane co-treated with o,p'-DDT co-treated with Chlorodiphenyl (54% Chlorine)] results in increased activity of CYP1A protein (PMID 10856602)
